[(2R)-3,3,4-Trimethyl-6-oxo-3,6-dihydro-1H-pyran-2-yl]acetyl-CoA
KEGG compound C20321

## Properties
  Formula: C31H48N7O19P3S
  Exact mass: 947.1939
  Mol weight: 947.74

## Reactions
  [(1R)-2,2,3-Trimethyl-5-oxocyclopent-3-enyl]acetyl-CoA + Oxygen + NADPH + H+ <=> [(2R)-3,3,4-Trimethyl-6-oxo-3,6-dihydro-1H-pyran-2-yl]acetyl-CoA + NADP+ + H2O (R10044, EC 1.14.13.160)

## Pathways
  Pinene, camphor and geraniol degradation (map00907)
  Microbial metabolism in diverse environments (map01120)

## Cross-references
  PubChem: 163312059
  ChEBI: 61136
